Relations between molecules in a Homo sapiens pathway from INOH.
Pathway Commons derived these pairs by rule from the database's reactions. Any PMIDs belong to those reactions, and may not test the pair. Where INOH names a whole class, such as kinases, every member is listed, tested or not.

- 1D-myo-inositol 1,4,5-trisphosphate affects ITPR1 [PMID 13678960, 15343367, 33408296]; ITPR3 [PMID 13678960, 15343367].
- 1-phosphatidyl-1D-myo-inositol 4,5-bisphosphate is consumed under control of PLCG2 [PMID 1644792, 2167438, 7607669, 7612006, 7633416, 7789993 and 26 more].
- 1-phosphatidyl-1D-myo-inositol 4,5-bisphosphate is used to produce 1D-myo-inositol 1,4,5-trisphosphate [PMID 7486687, 10579907, 11399424, 11672421, 11752597, 13678960 and 5 more]; diglyceride [PMID 1644792, 2167438, 7486687, 7607669, 7612006, 7633416 and 28 more].
- PLCG2 controls production of 1D-myo-inositol 1,4,5-trisphosphate [PMID 1319997, 1708307, 2558572, 3144974, 8125934, 8316840 and 28 more]; diglyceride [PMID 1334462, 1644792, 2167438, 2196173, 7607669, 7612006 and 31 more].
- Each of ITPR1, ITPR3 controls transport of the chemical Ca ++, calcium(II) [PMID 11672421, 11752597, 12461567, 13678960, 15343367].

Genes (3): ITPR1, ITPR3, PLCG2
Small molecules (5): 1-phosphatidyl-1D-myo-inositol 4,5-bisphosphate; 1D-myo-inositol 1,4,5-trisphosphate; Ca ++; calcium(II); diglyceride

Pathway: Phospholipase C gamma signaling ( B cell receptor signaling )